Organism: Homo sapiens
Source: UniProt keyword, keyword

Members (20):
1. ABCA7, ADAM10, APOE, APP, CTSD, DBN1, GSK3A, GSK3B, MAPT, MT-ND1, MT-ND2, PPP5C, PSEN1, PSEN2, RALGPS2, SNCA, SORL1, TM2D3, TREM2, UNC5C

Category: Alzheimer disease